fluorotelomer alcohols
Homo sapiens, Comparative Toxicogenomics Database, MeSH C033729

Fluorotelomer alcohols results in decreased expression of mRNA:
- CCNA1, CCNA2, CCND1, CCNE2, CEBPE, CSF3R, ITGAM, SPI1 (PMID 30794351)
- CYP11A1, CYP11B1, CYP11B2, CYP17A1, STAR (PMID 20615422)
- HNF4A, INSIG1, PPARD (PMID 38953992)
- ERBB2 (PMID 16393665)
- TSPO (PMID 23142464)

Fluorotelomer alcohols results in decreased expression of protein:
- CYP11A1, CYP11B1, CYP11B2, CYP17A1, STAR (PMID 20615422)

Fluorotelomer alcohols results in increased expression of mRNA:
- ESR1, PDZK1, PGR, TFF1 (PMID 16393665)
- CYP19A1 (PMID 23142464)

Fluorotelomer alcohols results in increased activity of protein:
- ESR1, ESR2 (PMID 17603182)

Fluorotelomer alcohols results in decreased activity of protein:
- CYP2E1 (PMID 35121066)

Interactions in context:
- fluorotelomer alcohols promotes the reaction [ESR1 protein binds to NCOA2 protein] (PMID 17603182)
- fluorotelomer alcohols promotes the reaction [ESR2 protein binds to NCOA2 protein] (PMID 17603182)

Effects on cell and tissue processes:
- fluorotelomer alcohols results in decreased cellular metabolic process, in HEK293 Cells (PMID 38953992)
- [fluorotelomer alcohols results in increased negative regulation of mitotic cell cycle] which results in decreased mitotic G1 phase, in HL-60 Cells (PMID 30794351)
- fluorotelomer alcohols results in increased negative regulation of mitotic cell cycle, in HL-60 Cells (PMID 30794351)
- fluorotelomer alcohols affects regulation of mitochondrial membrane potential, in Trophoblasts (PMID 35548680)
